(Gal)1 (GalNAc)2 (GlcNAc)1 (Neu5Ac)2
KEGG glycan G11523

Properties:
  Mass: 1372.3
  Composition: (Gal)1 (GalNAc)2 (GlcNAc)1 (Neu5Ac)2

Classification:
  Glycan epitopes [br08111.html]

Cross-references:
  GlyTouCan: G02387FV
  JCGGDB: JCGG-STR015615

References:
  Capon C et al. Sd(a)-antigen-like structures carried on core 3 are prominent features of glycans from the mucin of normal human descending colon. Biochem J 358:657-64 (2001) PMID:11577689
